MNXR190303: formate dehydrogenase (acceptor)

Reaction: AH2 (MNXM1105763) + CO2 (MNXM13) = A (MNXM35) + formate (MNXM39)
Not balanced or not checked.
Compounds:
- AH2 (MNXM1105763; chebi:17499), H4*, charge 0, SMILES [H][*]([H])([H])[H]
- CO2 (MNXM13; chebi:16526), CO2, charge 0, SMILES O=C=O
- A (MNXM35; chebi:13193), H4*, charge 0, SMILES [H][*]([H])([H])[H]
- formate (MNXM39; chebi:15740), CHO2, charge -1, SMILES [H]C(=O)[O-]
EC numbers: 1.17.98.4 (formate dehydrogenase (acceptor))

The same reaction in each source database:
- Rhea 27290: formate + A + H(+) = AH2 + CO2
